An omic readout of the effects of low-dose Tmp on one-carbon metabolism in B
Multi-Omic Analyses Provide Links between Low-Dose Antibiotic Treatment and Induction of Secondary Metabolism in Burkholderia thailandensis. Anran Li, et al. mBio. 2020 Jan-Feb;11(1):e03210-19. PMC7042699, F6

An omic readout of the effects of low-dose Tmp on one-carbon metabolism in B. thailandensis. The changes observed are indicated for the transcripts, proteins, and metabolites involved in the central one-carbon metabolic pathway. DHO, dihydroorotate; NPt, neopterin; Pt, pterin.

Automatic matches of the figure's words to Homo sapiens gene names (unchecked): OMP, SLTM, ADAMTS8, METTL2B
